EC 2.7.1.198: protein-Npi-phosphohistidine-D-sorbitol phosphotransferase (BRENDA)
Reaction: [protein]-Npi-phospho-L-histidine + D-sorbitol[side 1] = [protein]-L-histidine + D-sorbitol 6-phosphate[side 2]
Class: Transferases > Transferring phosphorus-containing groups > Phosphotransferases with an alcohol group as acceptor
Synonyms: D-sorbitol PTS permease, EIIGut, glucitol IIC, glucitol PTS permease, glucitol-specific enzyme I1, gutA, IIA Gut, sorbitol PTS permease, srlABE
KEGG pathways: Fructose and mannose metabolism

Protein:
- Escherichia coli, Listeria monocytogenes [Yamada 1987, Nguyen 2006]

Subunits:
- x * 54018, calculated from amino acid sequence; Escherichia coli [Yamada 1987]

Molecular weight:
- 54018 Da (x * 54018, calculated from amino acid sequence); Escherichia coli [Yamada 1987]

Cloning:
- expressed in Escherichia coli L163sr cells; Escherichia coli [Yamada 1987]

Names used:
- glucitol IIC enzyme domain; Listeria monocytogenes [Nguyen 2006]
- glucitol-specific enzyme I1; Escherichia coli [Yamada 1987]
- gutA; Escherichia coli [Yamada 1987]
- IIA Gut enzyme domain; Listeria monocytogenes [Nguyen 2006]

References:
[Yamada 1987] Yamada, M.; Saier Jr., M. Glucitol-specific enzymes of the phosphotransferase system in Escherichia coli. Nucleotide sequence of the gut operon (1987), J. Biol. Chem., 262, 5455-5463.
[Nguyen 2006] Nguyen, T.; Yen, M.; Barabote, R.; Saier Jr., M. Topological predictions for integral membrane permeases of the phosphoenolpyruvate:sugar phosphotransferase system (2006), J. Mol. Microbiol. Biotechnol., 11, 345-360.